Curated chemical-gene interactions, Comparative Toxicogenomics Database
Organism: Mus musculus

Effects on cell and tissue processes:
- [Ozone affects icosanoid biosynthetic process] which results in increased abundance of the compound, in Lung (PMID 34175951)

Compound: resolvin D5 (MeSH C572765)
